# PADI6
Organism: Homo sapiens

Complexes listed under this subunit:
1. PADI6 x2 [PDB; PDB:9fmn]
2. Subcortical maternal complex: OOEP, NLRP5, KHDC3L, PADI6, NLRP7, TLE6, NLRP2 [ComplexPortal; PMID 25542835, 27525657, 29606347, 14755292, 37148315]